Candidate Homo sapiens genes, from OCR of the figure and alias matching: SH2B2

Caption: Genes involved in the l-cysteine biosynthetic pathway in E. coli and their putative counterparts identified in B. cenocepacia. Genes of E. coli and S. enterica serovar Typhimurium involved in the sulfate/thiosulfate assimilatory pathway are shown according to the scheme of Kredich (); those activated by CysB (as transcription units: sbp, cysPTWA, cysDNC, cysJIH, cysK, and cysM) are highlighted in light gray. Shaded in dark gray are the genes of E. coli participating in sulfonate-sulfur utilization (transcription units tauABCD and ssuEADCB) and requiring Cbl (as a direct activator) and also CysB (as an activator of the cbl gene) according to a scheme adapted from van der Ploeg et al. (). The E. coli genes whose products display overlapping functions (Sbp/CysP and CysK/CysM) or partially overlapping functions (TauA/SsuA) are boxed. The putative counterparts of E. coli genes identified by us in the B. cenocepacia genome are indicated in brackets; “−” indicates no counterpart found, and “?” indicates that several ORFs of limited homology to the E. coli counterparts were identified by TBLASTN search. For the deduced functions of B. cenocepacia ORFs, see Discussion.
Paper: Regulation of Sulfur Assimilation Pathways in Burkholderia cenocepacia: Identification of Transcription Factors CysB and SsuR and Their Role in Control of Target Genes . Roksana Iwanicka-Nowicka, et al. J Bacteriol. 2007 Mar;189(5):1675-1688. PMC1855706, F1
Pathway figure: Genes involved in the l-cysteine biosynthetic pathway in E
